Regulon: SusR regulon
Species: Bacteroides plebeius DSM 17135
Database: RegPrecise 3
Biological process: Starch utilization
Regulator family: [Other]
Regulator locus tag: BACPLE_02373
Regulog: SusR - Bacteroidaceae
Regulator type: Transcription factor
Regulation mode: repressor
Size: 5 genes in 2 operons
Method: comparative genomics reconstruction; positions are relative to the first gene's start codon

Regulated operons:
- susB-susC-susD-susE. Site: GATTTATATTTTCC at -109 (score 5.2). Genes: susB (BACPLE_02371): Alpha-glucosidase SusB (EC 3.2.1.20); susC (BACPLE_02370): SusC, outer membrane protein involved in starch binding; susD (BACPLE_02369): SusD, outer membrane protein; susE (BACPLE_02368): Outer membrane protein SusE.
- susA. Sites: CATTTATATTTTAG at -148 (score 5.1); TATTTATATTTTAT at -82 (score 4.8). Genes: susA (BACPLE_02372): Alpha-amylase (Neopullulanase) SusA (EC 3.2.1.135).
